cis-1,2-Anthracenediol (cpd14922) in ModelSEED biochemistry

formula C14H12O2, charge 0, mass 212.0; SMILES O[C@@H]1c2cc3ccccc3cc2C=C[C@@H]1O; InChIKey UJETWGFPSGKAAS-UONOGXRCSA-N

Synonyms: cis-anthracene dihydrodiol; Anthracene cis-1,2-dihydrodiol; Anthracene-cis-1,2-dihydrodiol; cis-1,2-Dihydroanthracene-1,2-diol

KEGG C16203; MetaCyc CPD-8820

Formed in:
- NADH + O2 + H+ + Anthracene => NAD + cis-1,2-Anthracenediol (rxn07518, EC 1.14.12.12)
Consumed in:
- NAD + cis-1,2-Anthracenediol => NADH + H+ + 1,2-Anthracenediol (rxn07519, EC 1.3.1.29)